# The Mycobacterial Outer Membrane Calcium Channel (CpnT) Family (TC 1.B.99)

Transporter Classification Database family. Class 1: Channels/Pores; subclass 1.B: β-Barrel Porins.

The Mycobacterial Outer Membrane Calcium Channel (CpnT) Family CpnT has a dual function in uptake of nutrients including Ca2+ and induction of host cell death. The N-terminal domain (NTD) forms an outer membrane channel and is used for uptake of nutrients across the outer membrane. The secreted C-terminal toxic domain (TNT) acts as a glycohydrolase, which hydrolyzes the essential cellular coenzyme NAD+ in the cytosol of infected macrophages, leading to necrotic host cell death. Both functions are required for survival, replication and cytotoxicity of M. tuberculosis in macrophages (Danilchanka et al. 2014; Sun et al. 2015). This pathogen relies upon CpnT for the development of multidrug resistance via gene mutation and the evolutionary development of new calcium channels (D'Elia and Weinrauch 2023).